Compound: 1D-1-Guanidino-3-amino-1,3-dideoxy-scyllo-inositol
KEGG compound C01298
Also called: Amidinostreptamine

Properties:
- Formula: C7H16N4O4
- Exact mass: 220.1172
- Mol weight: 220.23

Reactions:
- 1D-1-Guanidino-3-amino-1,3-dideoxy-scyllo-inositol + Pyruvate <=> 1D-1-Guanidino-1-deoxy-3-dehydro-scyllo-inositol + L-Alanine (R03502, EC 2.6.1.56)
- ATP + 1D-1-Guanidino-3-amino-1,3-dideoxy-scyllo-inositol <=> ADP + N1-Amidinostreptamine 6-phosphate (R08844, EC 2.7.1.-)

Pathways:
- Streptomycin biosynthesis (map00521)
- Biosynthesis of secondary metabolites (map01110)

Cross-references:
- PubChem: 4516
- NIKKAJI: J2.732.423A
